galactose degradation locus of Lactococcus lactis subsp. lactis (PUL0168)

Experimentally studied polysaccharide utilization locus (dbCAN-PUL).
Substrate: galactose
Direction: degradation
Organism: Lactococcus lactis subsp. lactis
Genome: AE005176, 2053080-2066266
Loci: L36511-L48789
Evidence: gene deletion mutant and growth assay
PMID: 30099846
CAZyme families: GH2
Paper: GlaR (YugA)-a novel RpiR-family transcription activator of the Leloir pathway of galactose utilization in Lactococcus lactis IL1403. 30099846, Microbiologyopen. 2019 May;8(5):e00714. doi: 10.1002/mbo3.714. Epub 2018 Aug 11.

Bacteria can utilize diverse sugars as carbon and energy source, but the regulatory mechanisms directing the choice of the preferred substrate are often poorly understood. Here, we analyzed the role of the YugA protein (now designated GlaR-Galactose-lactose operon Regulatory protein) of the RpiR family as a transcriptional activator of galactose (gal genes) and lactose (lac genes) utilization genes in Lactococcus lactis IL1403. In this bacterium, gal genes forming the Leloir operon are combined with lac genes in a single so-called gal-lac operon. The first gene of this operon is the lacS gene encoding galactose permease. The glaR gene encoding GlaR lies directly upstream of the gal-lac gene cluster and is transcribed in the same direction. This genetic layout and the presence of glaR homologues in the closest neighborhood to the Leloir or gal-lac operons are highly conserved only among Lactococcus species. Deletion of glaR disabled galactose utilization and abrogated or decreased expression of the gal-lac genes. The GlaR-dependent regulation of the gal-lac operon depends on its specific binding to a DNA region upstream of the lacS gene activating lacS expression and increasing the expression of the operon genes localized downstream. Notably, expression of lacS-downstream genes, namely galMKTE, thgA and lacZ, is partially independent of the GlaR-driven activation likely due to the presence of additional promoters. The glaR transcription itself is not subject to catabolite control protein A (CcpA) carbon catabolite repression (CRR) and is induced by galactose. Up to date, no similar mechanism has been reported in other lactic acid bacteria species. These results reveal a novel regulatory protein and shed new light on the regulation of carbohydrate catabolism in L. lactis IL1403, and by similarity, probably also in other lactococci.

Genes in order:

L36511 (yufC), 1-945 (-): hypothetical protein
L0024 (galE), 1068-2048 (-): UDP-glucose 4-epimerase
L0025 (lacZ), 2100-5090 (-): CAZyme, GH2
L0026 (thgA), 5102-5563 (-): thiogalactoside acetyltransferase
L0027 (galT), 5765-7246 (-): galactose-1-phosphate uridylyltransferase
L0028 (galK), 7420-8619 (-): galactokinase
L0029 (galM), 8646-9665 (-): aldose 1-epimerase
L47971 (yugA), 11461-12195 (-): transcription factor, HTH_6,DBD-SUPERFAMILY + 0045030
L48789 (yugB), 12324-13187 (+): transporter, TC 8.A.5.1.6